Regulog: HpxR - Ralstonia
Species: Ralstonia
Database: RegPrecise 3
Biological process: Xanthine utilization
Effector: Xanthine
Regulator family: LacI
Regulator type: Transcription factor
Regulation mode: repressor
Genomes: Cupriavidus taiwanensis (3 genes); Ralstonia eutropha JMP134 (3 genes); Ralstonia eutropha H16 (3 genes)
Most common sites: TTACCAAAACGTTTTTGTTA, TAACCAAAACGTTTTGGCTA, TTACCAAAACGTTTTTGTTT

Regulated gene orthologs, most conserved first:
- uraA (Xanthine/uracil permease): 3 of 3 genomes (RALTA_B0719, Reut_B4531, H16_B0861)
- COG0402 (Cytosine deaminase and related metal-dependent hydrolases): 3 of 3 genomes (RALTA_B0720, Reut_B4530, H16_B0862)
- PF01925 (Protein of unknown function DUF81): 3 of 3 genomes (RALTA_B0721, Reut_B4529, H16_B0863)
